Organism: Homo sapiens
Source: CollecTRI2
Regulator class: candidate transcription cofactor
Content: signed links from curated resources and from text mining of abstracts (ExTRI2); counts in brackets are statements of an increase or a decrease

Activated targets (9):
- AKT1 (AKT serine/threonine kinase 1): ExTRI2; PMID 20079711
- ALDH1A1 (aldehyde dehydrogenase 1 family member A1): ExTRI2; PMID 34163000
- ATF4 (activating transcription factor 4): ExTRI2; PMID 32627024
- BAX (BCL2 associated X, apoptosis regulator): ExTRI2 (2 up, 0 down); PMID 37675714, 32627024
- CASP1 (caspase 1): ExTRI2; PMID 32627024
- CASP3 (caspase 3): ExTRI2; PMID 32627024
- CD44 (CD44 molecule (IN blood group)): ExTRI2; PMID 34163000
- CYP19A1 (cytochrome P450 family 19 subfamily A member 1): ExTRI2 (2 up, 0 down); PMID 29027195, 23518928, 36518674
- DDIT3 (DNA damage inducible transcript 3): ExTRI2; PMID 32627024

Repressed targets (6):
- USP7 (ubiquitin specific peptidase 7): ExTRI2; PMID 31278054
- TP53 (tumor protein p53): ExTRI2 (0 up, 3 down); PMID 30471052, 21170034, 26911678
- MKI67 (marker of proliferation Ki-67): ExTRI2; PMID 37675714
- CDKN1A (cyclin dependent kinase inhibitor 1A): ExTRI2; PMID 20079711
- PTEN (phosphatase and tensin homolog): ExTRI2 (0 up, 2 down); PMID 34163000, 20079711
- BCL2 (BCL2 apoptosis regulator): ExTRI2; PMID 37675714

Regulator: TSPYL5 (TSPY like 5)
